Drug group: Thrombin
KEGG drug group DG00169

## Class
- Blood modifier agent
- DG02016  Hemostatics
- DG02014  Blood coagulation accelerant

## Members
- D00090  Thrombin (JP19/USP/INN)  <JP/US>
- D09016  Thrombin alfa (USAN/INN)

## Comment
- ATC code: B02BC06 B02BD30
